Organism: Mus musculus
Source: miRTarBase
Content: experimentally tested microRNA to target interactions; genes are those of the organism named

Repressed targets with strong evidence (1):
- St3gal2 (ST3 beta-galactoside alpha-2,3-sialyltransferase 2): Immunofluorescence, Luciferase reporter assay, Western blotting (site CGGGGCCUCGCGCAGAUGGCUCGGAG, UAAGGGAGAGUGUUAAGAGGUUUGGGA); PMID 34183045

Weak evidence from HITS-CLIP, PMID 21258322 (2):
Txndc9, Zfp1

Weak evidence from HITS-CLIP, PMID 23597149 (1):
Fosl2

microRNA: mmu-miR-615-3p
